Pathway figure: SRSF1 regulates SUMO conjugation to different spliceosomal proteins
Paper: When SUMO met splicing. Berta Pozzi, et al. RNA Biol. 2018;15(6):689-695. PMC6152442, Figure 1
Automatic matches of the figure's words to Homo sapiens gene names (unchecked): CHERP, DDX23, SF3B4, SF3B1, SF3B2, SF3B3, PRPF3, SF3B6, PRPF8, PUF60, RBM17, SF3A1, SF3A2, SF3A3, SNU13, PHF5A, SNRNP200, SNRNP40, PRPF6, CD2BP2, SNRPA, SNRPA1, DDX46, DHX15, EFTUD2, UTS2, U2AF1, U2AF2, U2SURP, PRPF31, PRPF4, SNRNP70, SRSF1, UBE2I, SNRPB2

Caption: SRSF1 regulates SUMO conjugation to different spliceosomal proteins. Top panels indicate the snRNP protein components that have been so far described as SUMO conjugation targets by proteomic studies [, , ]. Middle scheme represents a proposed model of action of SRSF1 in which this RBP, by binding to a specific exonic splicing enhancer (ESE) assists with spliceosome recruitment and, at the same time, by its ability to interact with SUMO pathway components can regulate the SUMOylation of spliceosomal protein components. For the sake of simplicity, the cartoon shows only one spliceosomal complex. The precise step along the spliceosome assembly cycle at which each of the listed proteins is conjugated to SUMO, it is recruited to the spliceosome in its SUMO-conjugated form or interacts with SRSF1 that enhances its SUMOylation, remains unknown. Bottom panels correspond to western blot analysis of SUMO conjugation to particular spliceosomal proteins (U2AF2 – U2-associated protein-; Snu114 and Prp28 –U5 components; and Prp3 –U4/U6 component) upon SRSF1 overexpression or siRNA-mediated depletion in human cultured cells. The effect of SRSF1 depletion is only shown for Prp3 SUMOylation. HEK 293T cells were transfected with the siRNAs and/or DNA expression vectors as indicated at the top of each panel. After 48 h, cells were lysed and cell lysates were subjected to Nickel affinity chromatography (Ni-NTA). Aliquots of the cell lysates and eluates (Ni-NTA) were analyzed by western blot with antibodies against over-expressed HA-U2AF65; T7-Prp28; T7-Prp3 or endogenous Snu114. [Reprinted in part from Pozzi B., et al. SUMO conjugation to spliceosomal proteins is required for efficient pre-mRNA splicing. Nucleic Acids Research, Oxford University Press. 2017 Jun 20;45(11):6729-6745].
